S-adenosyl-L-methionine biosynthesis in Thermosipho melanesiensis (strain DSM 12029 / CIP 104789 / BI429)

Class: Amino-acid biosynthesis

Sub-pathway: S-adenosyl-L-methionine from L-methionine
Step 1 of 1: S-adenosylmethionine synthase, gene metK (Tmel_1756), UniProt A6LNU4, EC 2.5.1.6
  L-methionine + ATP + H2O = S-adenosyl-L-methionine + phosphate + diphosphate [RHEA:21080]
  Cofactors: Mg(2+), K(+)
  Location: Cytoplasm
  Evidence for the pathway: by sequence model
